MNXR175908: RXN-11085.c

Reaction: 6-hydroxy-2-[hydroxy-(4-hydroxyphenyl)methyl]-1-benzofuran-3-one + H2O2 = 2-[hydroperoxy(4-hydroxyphenyl)methyl]-6-hydroxy-1-benzofuran-3-one + H2O
Mass and charge balanced.
EC numbers: 1.11.2.-

The same reaction in each source database:
- ModelSEED rxn21390 (RXN-11085.c): H2O2 + phenoxy radical VIII = H2O + phenoxy radical VI
